Relations of Homo sapiens trans-Dodec-2-enoyl-[acp] in Recon X, through Pathway Commons
Pathway Commons derived these pairs by rule from the database's reactions. Any PMIDs belong to those reactions, and may not test the pair.

trans-Dodec-2-enoyl-[acp] is produced from (R)-3-Hydroxydodecanoyl-[acp] [PMID 7567999]; Dodecanoyl-ACP (n-C12:0ACP) [PMID 7567999].
trans-Dodec-2-enoyl-[acp] is used to produce (R)-3-Hydroxydodecanoyl-[acp] [PMID 7567999]; Dodecanoyl-ACP (n-C12:0ACP) [PMID 7567999].